Terizidone (INN)
KEGG drug D07247
Also called: Terivalidin (TN)

Properties
  Formula: C14H14N4O4
  Exact mass: 302.1015
  Mol weight: 302.29

Efficacy
  Antibacterial (tuberculostatic)

Interactions
  DDI search

Class
  Antibacterial
  DG01966  Antitubercular

Classification
  Anatomical Therapeutic Chemical (ATC) classification > J ANTIINFECTIVES FOR SYSTEMIC USE > J04 ANTIMYCOBACTERIALS > J04A DRUGS FOR TREATMENT OF TUBERCULOSIS > J04AK Other drugs for treatment of tuberculosis > J04AK03 Terizidone
  Drug groups > Antibacterial > DG01966  Antitubercular

Comment
  ATC code: J04AK03

Cross-references
  CAS: 25683-71-0
  PubChem: 51091585
  LigandBox: D07247
  NIKKAJI: J20.143J
